Organism: Aeromonas hydrophila subsp. hydrophila (strain ATCC 7966 / DSM 30187 / BCRC 13018 / CCUG 14551 / JCM 1027 / KCTC 2358 / NCIMB 9240 / NCTC 8049)

Sub-pathway: succinate from succinyl-CoA (ligase route)
Step 1 of 1: Succinate--CoA ligase [ADP-forming] subunit beta, gene sucC (AHA_1929), UniProt A0KJK9, EC 6.2.1.5
  succinyl-CoA + ADP + phosphate => succinate + ATP + CoA [RHEA:17661]
  succinyl-CoA + GDP + phosphate => GTP + succinate + CoA [RHEA:22120]
  Cofactors: Mg(2+)
  Function: Succinyl-CoA synthetase functions in the citric acid cycle (TCA), coupling the hydrolysis of succinyl-CoA to the synthesis of either ATP or GTP and thus represents the only step of substrate-level phosphorylation in the TCA. The beta subunit provides nucleotide specificity of the enzyme and binds the substrate succinate, while the binding sites for coenzyme A and phosphate are found in the alpha subunit.
  Evidence for the pathway: by sequence model

Pathway: tricarboxylic acid cycle (carbohydrate metabolism) in Aeromonas hydrophila subsp. hydrophila (strain ATCC 7966 / DSM 30187 / BCRC 13018 / CCUG 14551 / JCM 1027 / KCTC 2358 / NCIMB 9240 / NCTC 8049).
